Pathway figure: TNFA on regulation of inflammation, immue response, migration, and differentiation
Paper: Abnormal Cell Responses and Role of TNF-α in Impaired Diabetic Wound Healing. Fanxing Xu, et al. Biomed Res Int. 2013;2013:754802. PMC3581278, Figure 2
Candidate Homo sapiens genes, from OCR of the figure and alias matching: JUN, IKBKG, SMAD1, CASP9, CHUK, CASP10, IKBKB, MAP3K5, CASP14, DBF4, CASP1, CASP6, CASP8, NFKB1, TGFB1, CASP4, TGFB2, CASP7, SMAD2, SMAD4, SMAD3, CASP12, CASP5, CASP2, MAPK9, MAPK10, SMAD7, MAP2K4, CASP3, MAP2K7, MAPK8, TGFB3, TNF, SMAD5, SMAD9, SMAD6

Caption: Model of TNF-α on regulation of inflammation, immue response, migration, and differentiation. TNF-α induces cell apoptosis via caspase pathway, and it negatively regulates cell migration by increasing the level of Smad 7 and inhibiting the activation of the Smad 2/3. TNF-α also induces NF-κB activation to enhance inflammatory responses.
